Organism: Homo sapiens
Source: miRTarBase
Content: experimentally tested microRNA to target interactions; genes are those of the organism named

Weak evidence from HITS-CLIP, PMID 19536157 (1):
- SH3TC2 (SH3 domain and tetratricopeptide repeats 2)

Weak evidence from HITS-CLIP, PMID 21572407 (1):
PGM3

Weak evidence from HITS-CLIP, PMID 23313552 (3):
AP1S3, PDP2, ANKRD40

Weak evidence from HITS-CLIP, PMID 23706177 (1):
MAPK1IP1L

Weak evidence from HITS-CLIP, PMID 23824327 (7):
- CASP16P (caspase 16, pseudogene)
- PGAM5 (PGAM family member 5, mitochondrial serine/threonine protein phosphatase)
- PPDPF (pancreatic progenitor cell differentiation and proliferation factor)
- CDKAL1 (CDKAL1 threonylcarbamoyladenosine tRNA methylthiotransferase)
- NRXN3 (neurexin 3)
- OGFRL1 (opioid growth factor receptor like 1)
- CYBB (cytochrome b-245 beta chain)

Weak evidence from HITS-CLIP, PMID 27418678 (1):
- ANO8 (anoctamin 8)

Weak evidence from PAR-CLIP, PMID 20371350 (3):
- ZNF786 (zinc finger protein 786)
- C17orf58 (chromosome 17 open reading frame 58)
- AOC3 (amine oxidase copper containing 3)

Weak evidence from PAR-CLIP, PMID 21572407 (1):
- ACBD5 (acyl-CoA binding domain containing 5)

Weak evidence from PAR-CLIP, PMID 23592263 (1):
- ARF1 (ARF GTPase 1)

Weak evidence from PAR-CLIP, PMID 26701625 (1):
ACACA

Weak evidence from PAR-CLIP, PMID 27292025 (2):
PPM1K, RIMBP3C

microRNA: hsa-miR-1282
